MNXR205982: reaction in the MetaNetX namespace

Reaction: (9Z)-hexadecenoate + H(+) + sn-glycerol 3-phosphate = 2-(9Z-hexadecenoyl)-sn-glycero-3-phosphate + H2O
Mass and charge balanced.
Compounds:
- (9Z)-hexadecenoate (MNXM1107900; chebi:32372), C16H29O2, charge -1, SMILES CCCCCC/C=C\CCCCCCCC(=O)[O-]
- H(+) (MNXM1; mnx:PROTON), H, charge 1, SMILES [H+]
- sn-glycerol 3-phosphate (MNXM66; chebi:57597), C3H7O6P, charge -2, SMILES O=P([O-])([O-])OC[C@H](O)CO
- 2-(9Z-hexadecenoyl)-sn-glycero-3-phosphate (MNXM473825; slm:000043261), C19H35O7P, charge -2, SMILES CCCCCC/C=C\CCCCCCCC(=O)O[C@H](CO)COP(=O)([O-])[O-]
- H2O (WATER; mnx:WATER), H2O, charge 0, SMILES [H]O[H]

The same reaction in each source database:
- VMH LPLIPAL2A161: Water + 2-hexadec-9-enoyl-sn-glycerol 3-phosphate => 2 h + Hexadecenoate (n-C16:1) + Glycerol 3-phosphate
